AMP biosynthesis via de novo pathway in Tropheryma whipplei (strain TW08/27) (Whipple's bacillus)

Class: Purine metabolism

Sub-pathway: AMP from IMP
Step 1 of 2: Adenylosuccinate synthetase, gene purA (TW801), UniProt Q83H67, EC 6.3.4.4
  IMP + L-aspartate + GTP = N(6)-(1,2-dicarboxyethyl)-AMP + GDP + phosphate + 2 H(+) [RHEA:15753]
  Cofactors: Mg(2+)
  Location: Cytoplasm
  Evidence for the pathway: by sequence model
